succinylglutamate semialdehyde dehydrogenase (N-succinylglutamate 5-semialdehyde dehydrogenase, astD, UniProt P76217)

Organism: Escherichia coli K-12
EC: 1.2.1.71

Function:
Involved in oxidoreductase activity. Catalyzes the NAD-dependent reduction of succinylglutamate semialdehyde into succinylglutamate. Also shows activity with decanal or succinic semialdehyde as the electron donor and NAD as the electron acceptor. No activity is detected with NADP as the electron acceptor. Therefore, is an aldehyde dehydrogenase with broad substrate specificity.

Reactions catalysed:
N2-Succinyl-L-glutamic acid 5-semialdehyde + Water + NAD => 2 Hydrogen Ion + NADH +  N2-succinylglutamate